Text mining of the figure suggests these Homo sapiens genes: CISH

Caption: Visualization of metabolic changes in of H. rhodopensis during selected states of desiccation and recovery. Values correspond to the averaged meanings of metabolites in the context of sucrose biosynthesis (pink), glycolysis (red), Calvin cycle (light green), pentose phosphate pathway (orange), glycerophospholipid metabolism (yellow), valine and glutamate degradation (dark green), glyoxylate cycle (light blue), and TCA cycle (dark blue) metabolic pathways. Bars from left to right represent the C, D1, D2, D3, R1, and R2 states, respectively, as defined in Figure The colored nodes represent the metabolites changes during drought with Pearson correlation above 0.8. The blue ones represent the metabolites increasing and the red ones represent those with decreasing concentrations. Circled R represents enzymatic reaction.
Paper: In vivo spectroscopy and NMR metabolite fingerprinting approaches to connect the dynamics of photosynthetic and metabolic phenotypes in resurrection plant Haberlea rhodopensis during desiccation and recovery. Petko Mladenov, et al. Front Plant Sci. 2015;6:564. PMC4508511, F5
Pathway figure: Visualization of metabolic changes in of H
